Reaction: Antioxidant protein(oxidized) (MNXM1092573) + Plasmoredoxin,reduced (MNXM1094007) = Antioxidant protein(reduced) (MNXM1092574) + Plasmoredoxin,oxidized (MNXM1094006)
Not balanced or not checked.
Compounds:
- Antioxidant protein(oxidized) (MNXM1092573; biggM:aopox)
- Plasmoredoxin,reduced (MNXM1094007; biggM:plrxrd)
- Antioxidant protein(reduced) (MNXM1092574; biggM:aoprd)
- Plasmoredoxin,oxidized (MNXM1094006; biggM:plrxox)

The same reaction in each source database:
- BiGG: Antioxidant protein(reduced) + Plasmoredoxin,oxidized = Antioxidant protein(oxidized) + Plasmoredoxin,reduced

Names: AOPreduction(plasmoredoxin,apicoplast)

Source identifiers: BiGG AOPR2c
MetaNetX MNXR154683
